Neurodevelopmental disorder with central and peripheral motor dysfunction
KEGG disease H02990
Category: Congenital malformation

Neurodevelopmental disorder with central and peripheral motor dysfunction (NEDCPMD) is an autosomal recessive neurodevelopmental disorder characterized by variable degrees of central and peripheral involvement. Biallelic mutations in the NFASC gene have been reported to cause NEDCPMD, often disrupting the formation of paranodal axoglial junctions at nodes of Ranvier and leading to impaired myelination. NFASC encodes neurofascin, a cell adhesion molecule of the immunoglobulin superfamily. Its alternative isoforms include Nfasc186, Nfasc140, and Nfasc155.

Genes
- NFASC (neurofascin)

Classification
- Human diseases in ICD-11 classification > 06 Mental, behavioural or neurodevelopmental disorders > Neurodevelopmental disorders > 6A0Y  Other specified neurodevelopmental disorders

Cross-references
- ICD-11: 6A0Y
- OMIM: 618356

References
- Efthymiou S et al. Biallelic mutations in neurofascin cause neurodevelopmental impairment and peripheral demyelination. Brain 142:2948-2964 (2019) doi:10.1093/brain/awz248
- Monfrini E et al. Neurofascin (NFASC) gene mutation causes autosomal recessive ataxia with demyelinating neuropathy. Parkinsonism Relat Disord 63:66-72 (2019) doi:10.1016/j.parkreldis.2019.02.045
